urate degradation to allantoin

Organism: Mus musculus
Source: MouseCyc (gene list; steps from MetaCyc)

Identifier: PWY-5691
Pathway class: Urate Degradation
Part of: superpathway of purines degradation in plants; ureide biosynthesis
Linked pathways: (S)-(+)-allantoin -> Allantoin Degradation
Expected taxonomic range: Bacteria; Eukaryota
Key reactions: urate hydroxylase
References: PMID 20826786, 17567580, 20511299, 23760935, 20167108, 16462750, 12481089, 10567345, 11891236, 16317038

Summary (from the reference record of this pathway):
The purine degradation pathway plays an important role in nitrogen metabolism in most organisms. The final product of de novo purine biosynthesis, IMP, is degraded through sequential enzymatic steps into urate, which contains a high level of nitrogen [PMID 11891236] (see purine nucleotides degradation I (plants)). In most organisms, including some bacteria, plants, and certain animals, urate is metabolized via a common pathway, producing the stereospecific form (S)-(+)-allantoin as the final product [PMID 16317038]. Some organisms that are not able to degrade urate include humans, apes, birds and reptiles [PMID 16462750].

It has previously been thought that allantoin is formed from urate in a single step, catalyzed by sepiapterin reductase. However, it is now established that the process involves three different enzymes [PMID 16462750]. In the first step of the pathway urate is oxidized to 5-hydroxyisourate. The oxidation can be carried out by two distinct enzymes: eukaryotes and some bacteria use EC 1.7.3.3, factor-independent urate hydroxylase, as described in this pathway variant [Modric92, Kahn97], while some prokaryotes possess EC 1.14.13.113, FAD-dependent urate hydroxylase, as described in urate degradation to allantoin II [PMID 23760935].

5-hydroxyisourate is relatively unstable, and indeed decomposes in vitro to yield allantoin. However, this spontaneous reaction is unlikely to be physiologically relevant, because spontaneous decomposition yields racemic allantoin, while organisms contain mostly the (S)-(+)-allantoin enantiomer.

An enzyme that catalyzes the hydrolysis of the N1-C6 bond of 5-hydroxyisourate, forming 2-oxo-4-hydroxy-4-carboxy-5-ureidoimidazoline, has been discovered and isolated from Glycine max [PMID 10567345]. An enzyme that catalyzes the decarboxylation of 2-oxo-4-hydroxy-4-carboxy-5-ureidoimidazoline to (S)-(+)-allantoin was first discovered in mouse [PMID 16462750] and later purified from Arabidopsis thaliana col [PMID 20167108, 20511299], Bacillus subtilis [PMID 17567580] and Klebsiella pneumoniae pneumoniae MGH 78578 [PMID 20826786].

This pathway is part of various metaboilc processes, including both degradative pathways, such as the degradation of purines to glyoxylate and urea or ammonia, and biosynthetic pathways, such as the plant biosynthesis of ureides, which is part of the mechanism used by tropical legumes to trasport the nitrogen fixed by their bacterial symbionts in the root nodules to the rest of the plant (see ureide biosynthesis).

Reactions in order:
1. urate + dioxygen + H2O => (S)-5-hydroxyisourate + hydrogen peroxide (EC 1.7.3.3; URATE-OXIDASE-RXN)
2. (S)-5-hydroxyisourate + H2O => (S)-2-oxo-4-hydroxy-4-carboxy-5-ureidoimidazoline + H+ (EC 3.5.2.17; 3.5.2.17-RXN)
3. H+ + (S)-2-oxo-4-hydroxy-4-carboxy-5-ureidoimidazoline => (S)-(+)-allantoin + CO2 (EC 4.1.1.97; RXN-6201)

Genes (2): Uox, Urah
